Pathway figure: LRP1B: A Giant Lost in Cancer Translation
Paper: LRP1B: A Giant Lost in Cancer Translation. Catarina Príncipe, et al. Pharmaceuticals (Basel). 2021 Sep;14(9):836. PMC8469001, F6
Candidate Homo sapiens genes, from OCR of the figure and alias matching: LRP1, APP, LRP1B
Candidate Mus musculus genes, from OCR of the figure and alias matching: Lrp1, App, ap, Lrp1b

Caption: Model depicting the differential functions of LRP1 (A) and LRP1B (B) in endocytosis of APP. (A) The fast endocytosis of LRP1 enhances APP endocytosis and, therefore, promotes the proteolytic processing of APP through the amyloidogenic pathway. Once delivered to the endosomes, APP is firstly cleaved by a β-secretase, producing a soluble β-cleaved APP fragment (sAPP-β) and a carboxyl-terminal β fragment (CTF-β). This fragment is further cleaved by a γ-secretase, producing the highly toxic amyloid β-peptide (Aβ) and the APP intracellular domain. Most of the Aβ peptides are secreted to the extracellular space, where they can rapidly aggregate and form fibrils that deposit into the amyloid plaques (which are associated with the progression of Alzheimer’s disease). (B) The slow endocytosis of LRP1B decreases APP endocytosis and, therefore, promotes the proteolytic processing of APP through the non-amyloidogenic pathway. At the cell surface, APP is firstly cleaved by an α-secretase, producing a soluble α-cleaved APP fragment (sAPP-α) and a carboxyl-terminal α fragment (CTF-α). This fragment can be further cleaved by a γ-secretase, producing the non-toxic peptide P3 and the APP intracellular domain.
